Curated chemical-gene interactions, Comparative Toxicogenomics Database
Organism: Rattus norvegicus

Effects on cell and tissue processes:
- [the compound results in increased abundance of Oxygen] inhibits the reaction [Oxygen deficiency results in increased cell death], in Insulin-Secreting Cells (PMID 22371586)
- [the compound results in increased abundance of Oxygen] which results in increased type B pancreatic cell proliferation, in Insulin-Secreting Cells (PMID 22371586)

Compound: calcium peroxide (MeSH C403632)
